Dynamic Interaction Between Mucosal Immunity and Microbiota Drives Nose and Pharynx Homeostasis of Common Carp (Cyprinus carpio) After SVCV Infection
Dynamic Interaction Between Mucosal Immunity and Microbiota Drives Nose and Pharynx Homeostasis of Common Carp (Cyprinus carpio) After SVCV Infection. Zheng-Ben Wu, et al. Front Immunol. 2021;12:769775. PMC8601392, F4

Three specific families of pattern recognition receptors, RIG-I-like receptor signaling pathway (A), Toll-like receptor signaling pathway (B), and NOD-like receptor signaling pathway (C), were responsible for detecting various pathogens and generating innate immune responses. These pathways were simplified and modified from KEGG. The genes boxed with blue border in the pathways were identified in common carp. Genes marked in pink represent DEGs in RNA-seq.

Automatic matches of the figure's words to Homo sapiens gene names (unchecked): MADD, TRIM25, TRA, CD40, APP, DCK, TAL1, HEY, CLPS
